Capecitabine activation and subsequent 5-FU activation, action, transport and catabolism
A candidate gene study of capecitabine-related toxicity in colorectal cancer identifies new toxicity variants at DPYD and a putative role for ENOSF1 rather than TYMS. Dan Rosmarin, et al. Gut. 2015 Jan;64(1):111-120. PMC4283622, F1

Capecitabine activation and subsequent 5-FU activation, action, transport and catabolism. Capecitabine is an oral 5-FU prodrug that is rationally designed so that concentrations of the cytotoxic metabolites FdUMP, FdUTP and FUTP are higher within malignant cells than within normal cells. After absorption in the gut, most of the drug activation occurs via the common pro-drug activation route (a), starting in the liver and finishing in the tumour. Additionally, 5-FU can be converted to its active compounds via alternate activation routes (b) in colon tumour cells and cells from multiple other tissues. Toxicity may occur if non-target tissue is exposed to activated capecitabine/5-FU (ie, FdUMP, FdUTP and FUTP), either when 5-FU is activated prior to arrival at the tumour or when it exits target tissue and is subsequently activated. 5-FU released in circulation may be quickly metabolised (c) in the liver by enzymes including DPYD. Gene names for candidate enzymes, provided in circles, are defined in online supplementary table S1. Drug catabolites are provided in rectangles. Primary (rationally designed) pathway are shown in solid lines, and alternative pathways shown in dashed lines.

Candidate Homo sapiens genes, from OCR of the figure and alias matching: CES2, CDA, UPP1, TYMP, UPP2, MTHFR, TK1, TYMS, UMPS, PPAT, DPYD, UCK2, DPYS, RRM1, RRM2
